Organism: Homo sapiens
Location: Peripheral membrane protein; Peripheral membrane protein; Endosome membrane; Golgi apparatus; trans-Golgi network membrane
General function: Involved in protein binding
Specific function: Plays a role in protein sorting and trafficking between the trans-Golgi network (TGN) and endosomes. Mediates the ARF- dependent recruitment of clathrin to the TGN and binds ubiquitinated proteins and membrane cargo molecules with a cytosolic acidic cluster-dileucine (AC-LL) motif
Domains: Alpha_adaptinC2 (PF02883), GAT (PF03127), VHS (PF00790)

## Associated metabolites
Guanosine triphosphate

## Gene Ontology
Component: clathrin adaptor complex; cell part; intracellular part; ap-type membrane coat adaptor complex; macromolecular complex; protein complex; cytoplasmic part; membrane coat; intracellular; golgi apparatus part
Function: protein binding; binding
Process: intracellular protein transport; protein transport; transport; establishment of localization; vesicle-mediated transport

## References
PMID 15489334, PMID 10493829, PMID 10470851, PMID 11387475, PMID 11886874, PMID 14567678, PMID 10749927, PMID 10747088, PMID 10814529, PMID 11301005, PMID 11390366, PMID 11950392, PMID 11821067, PMID 12505986, PMID 14638859, PMID 12808037, PMID 14665628, PMID 15039775, PMID 10702286, PMID 11331584, PMID 12429846, PMID 12606052

Protein: ADP-ribosylation factor-binding protein GGA2 (gene GGA2, UniProt Q9UJY4, HMDBP08421, locus 16p12); also called Gamma-adaptin-related protein 2, Golgi-localized, gamma ear-containing, ARF-binding protein 2, VHS domain and ear domain of gamma-adaptin, Vear